Curated chemical-gene interactions, Comparative Toxicogenomics Database
Organism: Rattus norvegicus

Interactions in context:
- the compound inhibits the reaction [estradiol-17 beta-glucuronide affects the localization of and results in decreased activity of ABCC2 protein] (PMID 25813982)

Compound: CL 387785 (MeSH C118029)
